(3R,2'S)-Myxol 2'-alpha-L-fucoside (cpd14668) in ModelSEED biochemistry

formula C46H66O7, charge 0, mass 730.0; SMILES CC1=C(/C=C/C(C)=C/C=C/C(C)=C/C=C/C=C(C)/C=C/C=C(C)/C=C/C=C(C)/C=C/[C@H](O[C@@H]2O[C@@H](C)[C@@H](O)[C@@H](O)[C@@H]2O)C(C)(C)O)C(C)(C)C[C@H](O)C1; InChIKey MUCOHWBULSBLLZ-HWEUHJRUSA-N

KEGG C15941

Formed in:
- (2'S)-Deoxymyxol 2'-alpha-L-fucoside => (3R,2'S)-Myxol 2'-alpha-L-fucoside (rxn07387, EC 1.14.13.-)
Consumed in:
- (3R,2'S)-Myxol 2'-alpha-L-fucoside => (3S,2'S)-4-Ketomyxol 2'-alpha-L-fucoside (rxn07388)